MNXR99067: reaction in the MetaNetX namespace

Reaction: 15,17-seco-F430-17-acid = Coenzyme F430 + H2O
Not balanced or not checked.
Compounds:
- 15,17-seco-F430-17-acid (MNXM6645; biggM:sf430a)
- Coenzyme F430 (MNXM726723; biggM:f430)
- H2O (WATER; mnx:WATER), H2O, charge 0, SMILES [H]O[H]

The same reaction in each source database:
- BiGG F430S5: H2O H2O + Coenzyme F430 = H+ + 15,17-seco-F430-17-acid
